Regulon: L13_leader regulon
Species: Streptococcus pneumoniae TIGR4
Database: RegPrecise 3
Biological process: Ribosome biogenesis
Regulator family: RF00555
Regulog: L13_leader - Streptococcaceae
Regulator type: RNA regulatory element
Size: 2 genes in 1 operons
Method: comparative genomics reconstruction; positions are relative to the first gene's start codon

Regulated operons:
Operon rplM-rpsI
  Element: GTATTGTTTACCCCA... at -106 (score 56)
  rplM (SP_0294): LSU ribosomal protein L13p (L13Ae)
  rpsI (SP_0295): SSU ribosomal protein S9p (S16e)
